Multifaceted Roles of Proline in Cell Behavior
The Multifaceted Roles of Proline in Cell Behavior. Eduardo J. Patriarca, et al. Front Cell Dev Biol. 2021;9:728576. PMC8397452, F6

Proline modulates signaling pathways. Supplemental proline, after being transported into the cell cytoplasm can be used and/or for mitochondrial oxidation (catabolism) and/or for the loading of uncharged tRNA (anabolism). ROS are byproducts of proline oxidation (top left) and their accumulation can stabilize the hypoxia inducible factors (HIF), and modulate redox signaling (middle left). Proline-tRNA loading induces dephosphorylation (inactivation) of the general control non-repressible 2 (GCN2) kinase, also known as eukaryotic translation initiation factor 2 alpha kinase 4 (EIF2AK4). The inactive form of GCN2 is unable to phosphorylate eukaryotic translation initiation Factor 2A (EIF2A), and to promote translation of activating transcription factor 4 (ATF4), so inactivating the amino acid stress response (AAR). Proline-tRNA loading also improves collagens expression, which are modulators of the integrin linked kinase/extracellular signal-regulated Kinase (ILK/ERK) super-pathway (middle right). Proline abundance induces left-right determination factors (LEFTY1, LEFTY2), the phosphorylation of mothers against decapentaplegic homolog 2 (SMAD2), and thus, the activation of the transforming growth factor beta signaling pathway (bottom right). Proline abundance also induces the expression of the protein kinase domain containing, cytoplasmic (PKDCC), and the delocalization the E-cadherin from plasma membrane to trans Golgi (bottom left).

Possible Homo sapiens genes, matched automatically to the figure's text: PRODH, CDH1, PKDCC, SLC38A2, MT-TA, WNK3, SMAD2, ATF4, LEFTY1, LEFTY2, FGF5, FGF8
Possible Mus musculus genes, matched automatically to the figure's text: pr, Prodh, Cdh1, Pkdcc, Slc38a2, mt-Ta, Smad2, Atf4, Lefty1, Lefty2, Fgf5, Fgf8
